Organism: Homo sapiens
Source: HGNC, functional category of intercellular communication
Parent category: ion channel

Members (5):
- ASIC1, ASIC2, ASIC3, ASIC4, ASIC5

Category: acid sensing